Pathway figure: Clinically proven natural products against breast cancer, with mechanistic insights
Paper: Clinically proven natural products against breast cancer, with mechanistic insights. MD. MAHMUDUL HASAN, et al. Oncol Res. 2025;33(7). PMC12215606, F6

Caption: The mode of action of soy isoflavones against breast cancer: Soy isoflavones reduce cell proliferation and promote apoptosis through mitochondrial cytochrome c release, inhibiting breast cancer by directing toward estrogen receptors and the PI3K/Akt/mTOR pathway. To further control the proliferation of cancer cells, they further decrease mTOR activation and alter IGF-1R signaling [PI3K/Akt/mTOR = phosphoinositide 3-kinase (PI3K), protein kinase B (Akt), mammalian target of rapamycin (mTOR). PTEN= Phosphatase and Tensin Homolog, a tumor suppressor. PIP3= phosphatidylinositol (3,4,5)-trisphosphate]. Credit: bioRender
